Fbln5 (MGI:MGI:1346091)
Organism: Mus musculus
Type: Gene Ontology causal activity model

Annotated activities:
- Fbln5 acts causally upstream of or within extracellular matrix organization [direct assay: PMID 18757743]